ATRIP (ATR interacting protein)
Signalling relations curated in SPIKE. Organism: Homo sapiens.

- Member of: ATR-ATRIP (complex)
- Upstream: XRCC5 activates (+) ATRIP by physical interaction [Branzei 2008, PMID 18285803]
- Upstream: CycA-Cdk2 activates (+) ATRIP by phosphorylation [Myers 2007, PMID 17638878] [Johnson 2010, PMID 20932174]
- Downstream: ATRIP activates (+) BRCA1 by physical interaction [Venere 2007, PMID 17616665]
- Downstream: ATRIP activates (+) the regulation of ATR by TOPBP1 by physical interaction, acting on TOPBP1 [Mordes 2008, PMID 18769153]
- Interacts with: BRCA1 (IP) [PMID 17616665]; RPA1 (IP) [PMID 17339343]; IKBKG (IP) [PMID 18583959]